Automatic matches of the figure's words to Homo sapiens gene names (unchecked): PLB1, TCF23, TNFSF14, EBF2, EBF1

Caption: A Working Model of the PIF3-EIN3 Module Integrated Regulation of Chloroplast Development in Soil (Darkness) and out of Soil (Light).Left: Proposed model of the signaling pathway in which the EIN3-PIF3 module inhibits the transcription of LHC genes for PLB maintenance. The germinating seedlings under soil confront the darkness and mechanical pressure simultaneously. In the dark, phyB is in the inactive form in the cytoplasm. Darkness-stabilized PIF3 and mechanical pressure-elevated EIN3 proteins accumulate in the nucleus. EIN3 and PIF3 directly interact with each other and interdependently bind the promoters of LHC genes, strongly repressing LHC gene expression. Right: Proposed model of the rapid establishment of chloroplast maturation when etiolated seedlings emerge from soil. The removal of mechanical stress largely decreases ethylene production and EIN3 accumulation, while light-activated phyB promotes both EIN3 and PIF3 protein degradations. Thus, the repression by EIN3-PIF3 on the LHC genes is rapidly relieved to timely initiate the PLB-to-thylakoid membrane differentiation, achieving chloroplast maturation for photosynthesis.
Paper: EIN3 and PIF3 Form an Interdependent Module That Represses Chloroplast Development in Buried Seedlings. Xiaoqin Liu, et al. Plant Cell. 2017 Dec;29(12):3051-3067. PMC5757274, F9
Pathway figure: EIN3 and PIF3 Form an Interdependent Module That Represses Chloroplast Development in Buried Seedlings
